Organism: Haemophilus parasuis SH0165
Source: RegPrecise 3
Regulator type: RNA regulatory element
Size: 1 genes in 1 operons
Method: comparative genomics reconstruction; positions are relative to the first gene's start codon

Regulated operons:
Operon yuiF
  Element: ACCGTCATCACCATT... at -195 (score 51.4)
  yuiF (HAPS_0311): Histidine permease YuiF

Regulon: His_leader regulon
Biological process: Histidine biosynthesis
Regulator family: RF00514
Regulog: His_leader - Pasteurellales
